# Polycystic lung disease
KEGG disease H02906
Category: Respiratory system disease

Polycystic lung disease (PCLUD) is characterized by multiple intrapulmonary cysts. A lung cyst is an air-filled lucent structure surrounded by a thin wall. It has been reported that inherited CCR2 deficiency underlies progressive polycystic lung disease. CCR2 is the main receptor for chemokine C-C motif ligand 2 (CCL-2), which is expressed on human monocytes, dendritic cells, and basophils. It is suggested that CCR2 is of particular importance for the recruitment and maturation of macrophages in the lungs.

Genes:
  CCR2 (C-C motif chemokine receptor 2)

Classification:
  Human diseases in ICD-11 classification > 20 Developmental anomalies > Structural developmental anomalies primarily affecting one body system > Structural developmental anomalies of the respiratory system > LA75  Structural developmental anomalies of lungs

Cross-references:
  ICD-11: LA75.4
  OMIM: 219600

References:
  Neehus AL et al. Human inherited CCR2 deficiency underlies progressive polycystic lung disease. Cell 187:390-408.e23 (2024) doi:10.1016/j.cell.2023.11.036
  Koo HK and Yoo CG. Multiple cystic lung disease. Tuberc Respir Dis (Seoul) 74:97-103 (2013) doi:10.4046/trd.2013.74.3.97
